darobactin A biosynthetic gene cluster from Photorhabdus khanii HGB 1456 (MIBiG BGC0002116)

Organism: Photorhabdus khanii HGB 1456 (NCBI taxon 1004150)
Biosynthetic class: ribosomal, unmodified (precursor peptide darA, core WNWSKSF; other crosslink between residues 1 and 3; ether crosslink between residues 3 and 5)
Locus: NZ_WHZZ01000001.1, positions 1236987-1243174. Evidence linking the locus to the compound: Heterologous expression
Annotation: completeness complete, quality questionable.

Compounds
- darobactin A: C47H55N11O12, 965.4032 Da; SMILES NC1C(NC(CC(N)=O)C(NC(C(C2=CNC3=C2C=CC(C4CCCN)=C3)OC5=CC=CC6=C5NC=C6C1)C(NC(CO)C(NC4C(NC(CO)C(NC(CC7=CC=CC=C7)C(O)=O)=O)=O)=O)=O)=O)=O; structure evidence: NMR

Genes, in cluster order
- darA (GEA64_RS05020, WP_152962143.1; 58 aa, + strand): peptide antibiotic darobactin A
- darB (GEA64_RS05025, WP_152962144.1; 789 aa, + strand): darobactin export ABC transporter permease subunit
- darC (GEA64_RS05030, WP_152962145.1; 417 aa, + strand): darobactin export ABC transporter periplasmic adaptor subunit. predicted role: transport
- darD (GEA64_RS05035, WP_152962146.1; 220 aa, + strand): darobactin export ABC transporter ATP-binding protein. predicted role: transport
- darE (GEA64_RS05040, WP_152962147.1; 429 aa, + strand): darobactin maturation radical SAM/SPASM protein DarE. predicted role: biosynthetic, additional; domains PF04055, TIGR04085

References: PMID 32269338